Organism: Homo sapiens
Type: enzyme
EC: 2.4.2.26
Location: Golgi apparatus membrane; Endoplasmic reticulum membrane; Single-pass type II membrane protein; Single-pass type II membrane protein
General function: Involved in acetylglucosaminyltransferase activity
Specific function: Probably catalyzes the first step in biosynthesis of glycosaminoglycan. Transfers D-xylose from UDP-D-xylose to specific serine residues of the core protein. Initial enzyme in the biosynthesis of chondroitin sulfate and dermatan sulfate proteoglycans in fibroblasts and chondrocytes. Its enzyme activity has not been demonstrated
Domains: Branch (PF02485)

## Associated metabolites
Dermatan sulfate; UDP-D-Xylose

## Gene Ontology
Component: membrane; cell part
Function: catalytic activity; transferase activity; acetylglucosaminyltransferase activity; udp-glycosyltransferase activity; transferase activity, transferring glycosyl groups

## References
PMID 15489334, PMID 12975309, PMID 11099377

Protein: Xylosyltransferase 2 (gene XYLT2, UniProt Q9H1B5, HMDBP03144, locus 17q21.33); also called Peptide O-xylosyltransferase 1, XT-II, XylT-II, Xylosyltransferase II